Pathway figure: Triggers of cGAS–STING signaling pathway
Paper: cGAS–STING, an important signaling pathway in diseases and their therapy. Qijie Li, et al. MedComm (2020). 2024 Apr;5(4). PMC10960729, F2
Text mining of the figure suggests these Homo sapiens genes: PQBP1, CGAS, NONO

Caption: Triggers of cGAS–STING signaling pathway. The cGAS–STING signal can be activated by exogenous DNA, extracellular self‐DNA, mitochondrial DNA, intranuclear genomic DNA, and micronucleus DNA (red font). Exogenous DNA is mainly derived from DNA viruses, bacteria, and parasites, which can also be encapsulated into vesicles to trigger cGAS in bystanders and adjacent cells via paracrine diffusion. In addition, retroviruses, with the assistance of NONO, bring cGAS to the site that HIV integrates and replicates in the nucleus, resulting in cGAS sensing HIV reverse‐transcribed DNA in the nucleus. PQBP1 promotes the interaction of ssDNA from RNA virus reverse transcription with cGAS to activate STING signal efficiently. Extracellular self‐DNA: increased nonapoptotic cell death, such as tumor cell necrosis, promotes its DNA to be encapsulated into vesicles into bystanders or adjacent cells. Mitochondrial DNA: RNA viruses, IL‐1β, and IFN‐α induce mitochondrial stress, resulting in the exposure of mitochondrial DNA into the cytoplasm to be sensed by cGAS. Intranuclear genomic DNA: when organisms are exposed to environmental stimuli such as reactive oxygen species (ROS) or ultraviolet (UV) radiation, genomic DNA in the nucleus may be damaged, and the leakage of damaged DNA into the cytoplasm triggers the activation of cGAS. During mitosis in proliferating cells, cGAS enters the nucleus and binds to chromatin DNA. However, the interaction of cGAS with chromatin is not or is not only mediated by DNA but may also involve protein‐protein interactions, which may be the key to preventing GAS activation. Micronucleus DNA: irreversible mitotic DNA damage, chromosome missegregation, or other DNA replication problems usually result in the formation of a micronucleus at the end of mitosis. However, the micronucleus membrane is fragile and easily ruptured, resulting in the exposure of micronucleus DNA to the cytoplasm. NONO, non‐POU domain‐containing octamer binding protein; PQBP1, polyglutamine binding protein 1; IL‐1β, interleukin‐1β
